ANXA3 (Homo sapiens): relations recorded in Comparative Toxicogenomics Database
This database curates links between chemicals and genes. Its gene-to-gene pairs are inferred by rule, often only because both genes are linked to the same chemical, so the cited papers may not show a direct effect.

ANXA3 has its expression controlled by ESR2 [PMID 20884965]; FGF2 [PMID 37664457]; INS [PMID 28628672]; NOG [PMID 27188386].
ANXA3 is affected by 1-chloro-2,4-dinitrobenzene; 17beta-estradiol [PMID 15289156, 19484750, 25321415]; 2,2',4,4'-Tetrabromodiphenyl ether [PMID 31173147]; 2,3,7,8-tetrachlorodibenzodioxine [PMID 26238291]; 3-isobutyl-1-methyl-7H-xanthine [PMID 28628672]; 4,4'-sulfonyldiphenol [PMID 27685785, 28628672, 30951980]; 5-fluorouracil [PMID 17039268]; Arsenic [PMID 25304211]; CGP 52608 [PMID 28238834]; Copper [PMID 20971185]; Enterolactone [PMID 19167446]; Lactic Acid [PMID 30851411]; N(alpha)-methyl-L-tryptophan [PMID 31054353]; N-methyl-4-phenylpyridinium [PMID 24675778]; O-methyleugenol [PMID 32234424]; Resveratrol [PMID 23088850]; S-(1,2-dichlorovinyl)-L-cysteine [PMID 35811015]; Zinc deficiency [PMID 16979875]; aflatoxin B1 [PMID 20106945, 27153756]; all-trans-retinoic acid [PMID 21934132, 33167477]; asbestos [PMID 22398240]; benzo[a]pyrene [PMID 22228805, 22610609, 26238291, 27901495, 32234424]; benzo[a]pyrene diol epoxide I [PMID 26238291]; bis(2-ethylhexyl) phthalate [PMID 31163220]; bisphenol A [PMID 28628672, 29275510, 31629898, 33376534, 34947998, 37567409].
ANXA3 is affected by butanal [PMID 26079696]; cadmium atom [PMID 24376830]; cadmium dichloride [PMID 26220685]; calcitriol [PMID 21592394]; carbamazepine [PMID 25979313]; chloropicrin [PMID 26352163, 28476498]; cisplatin [PMID 27392435]; cobalt dichloride [PMID 19320972, 24386269]; copper(II) sulfate [PMID 19549813]; coumestrol [PMID 19167446]; cyclosporin A [PMID 20106945, 21632981, 25562108, 27989131]; desferrioxamine B [PMID 19515424]; dexamethasone [PMID 28628672]; dopamine [PMID 24675778]; dorsomorphin [PMID 27188386]; ferric ammonium citrate [PMID 19515424]; formaldehyde [PMID 27664576]; genistein [PMID 20884965]; hydroquinone [PMID 31256213]; ibuprofen [PMID 17070997]; indometacin [PMID 28628672]; ivermectin [PMID 32959892]; leflunomide [PMID 28988120]; lucanthone [PMID 21148553]; mercury dibromide [PMID 26272509, 27188386].
ANXA3 is affected by methylmercury chloride [PMID 23179753, 26272509, 28001369]; nickel sulfate [PMID 22714537]; ochratoxin A [PMID 18417182, 31276768, 37162024]; p-chloromercuribenzoic acid [PMID 26272509, 27188386]; panobinostat [PMID 26272509, 27188386]; paracetamol [PMID 26690555, 29067470, 29246445, 33387578]; pentanal [PMID 26079696]; phenol red [PMID 31629898]; phenylmercury acetate [PMID 26272509, 27188386]; phorbol 13-acetate 12-myristate [PMID 16979875]; potassium chromate [PMID 22714537]; potassium dichromate [PMID 20332019]; progesterone [PMID 21540246]; quercetin [PMID 21632981]; rofecoxib [PMID 17070997]; silicon dioxide [PMID 25895662]; simvastatin [PMID 17428261]; sodium arsenite [PMID 22714537, 29301061, 34032870, 37682722]; sunitinib [PMID 31533062]; temozolomide [PMID 31758290]; testosterone [PMID 21592394]; triadimefon [PMID 26705709]; trichostatin A [PMID 24935251, 26272509, 27188386]; tris(2-butoxyethyl) phosphate [PMID 29024780]; tunicamycin [PMID 29453283].
ANXA3 is affected by urethane [PMID 12400877, 28818685]; valproic acid [PMID 23179753, 24383497, 25979313, 26272509, 27188386, 28001369 and 1 more]; vorinostat [PMID 17593366].
ANXA3 is in a complex with RORA.